3 reactions in ModelSEED biochemistry, ordered through shared intermediates.

1. D-Ribulose5-phosphate <=> D-Xylulose5-phosphate
  D-Ribulose-5-phosphate 3-epimerase, rxn01116; EC 5.1.3.1; dG'0 -0.2 +/- 0.3 kcal/mol (openTECR)
2. Glyceraldehyde3-phosphate + Sedoheptulose7-phosphate <=> ribose-5-phosphate + D-Xylulose5-phosphate
  Sedoheptulose-7-phosphate:D-glyceraldehyde-3-phosphate glycolaldehyde transferase, rxn01200; EC 2.2.1.1; dG'0 0.3 +/- 0.3 kcal/mol (openTECR)
3. Glyceraldehyde3-phosphate + beta-D-Fructose 6-phosphate <=> D-Xylulose5-phosphate + D-Erythrose4-phosphate
  beta-D-Fructose 6-phosphate:D-glyceraldehyde-3-phosphate glycolaldehyde transferase, rxn15271; EC 2.2.1.1; dG'0 1.8 +/- 0.4 kcal/mol (openTECR)

These steps belong to the MetaCyc pathway pentose phosphate pathway (partial).
Classes: Pentose Phosphate Pathways; Formaldehyde Assimilation; ; Ethylene Biosynthesis; Storage Compound Biosynthesis; Autotrophic CO2 Fixation; CO2 Fixation; Fermentation to Alcohols; C1 Compound Utilization and Assimilation; ; Sugar Degradation; Plant Hormone Biosynthesis; Sugar Biosynthesis; Hormone Biosynthesis; Carbohydrate Degradation; Generation of Precursor Metabolite and Energy; Carbohydrate Biosynthesis; Degradation/Utilization/Assimilation
Contained in: pentose phosphate pathway (non-oxidative branch); pentose phosphate pathway; formaldehyde assimilation II (assimilatory RuMP Cycle); Rubisco shunt; formaldehyde assimilation III (dihydroxyacetone cycle); Calvin-Benson-Bassham cycle; oxygenic photosynthesis; superpathway of glucose and xylose degradation; ethylene biosynthesis V (engineered); photosynthetic 3-hydroxybutanoate biosynthesis (engineered); 1-butanol autotrophic biosynthesis (engineered)